# MOCO_RNA_motif - Oceanospirillales/Alteromonadales

Organism: Oceanospirillales/Alteromonadales
Source: RegPrecise 3
Regulator type: RNA regulatory element
Genomes: Reinekea sp. MED297 (9 genes); Teredinibacter turnerae T7901 (2 genes)

Regulated gene orthologs, most conserved first:
- moaA (Molybdenum cofactor biosynthesis protein MoaA): 2 of 2 genomes (MED297_14620, TERTU_3185)
- moaB (Molybdenum cofactor biosynthesis protein MoaB): 2 of 2 genomes (MED297_14630, TERTU_3186)
- mobA (Molybdopterin-guanine dinucleotide biosynthesis protein MobA): 1 of 2 genomes (MED297_14625)
- moaC (Molybdenum cofactor biosynthesis protein MoaC): 1 of 2 genomes (MED297_14635)
- moaD (Molybdenum cofactor biosynthesis protein MoaD; Molybdopterin converting factor subunit 1): 1 of 2 genomes (MED297_14640)
- moaE (Molybdenum cofactor biosynthesis protein MoaE): 1 of 2 genomes (MED297_14645)
- modA (Molybdenum ABC transporter, periplasmic molybdenum-binding protein ModA (TC 3.A.1.8.1)): 1 of 2 genomes (MED297_14650)
- modB (Molybdenum transport system permease protein ModB (TC 3.A.1.8.1)): 1 of 2 genomes (MED297_14655)
- modC (Molybdenum transport ATP-binding protein ModC (TC 3.A.1.8.1)): 1 of 2 genomes (MED297_14660)

Biological process: Molybdopterin biosynthesis; Molybdenum homeostasis
Effector: Molybdenum
Regulator family: RF01055
